tert-butylcatechol
Mus musculus, Comparative Toxicogenomics Database, MeSH C038096

Interactions in context:
- tert-butylcatechol inhibits the reaction [Lipopolysaccharides results in increased expression of NOS2 mRNA] (PMID 18499097)
- tert-butylcatechol inhibits the reaction [Lipopolysaccharides results in increased expression of NOS2 protein] (PMID 18499097)
- tert-butylcatechol inhibits the reaction [Lipopolysaccharides affects the localization of RELA protein] (PMID 18499097)
- tert-butylcatechol inhibits the reaction [Lipopolysaccharides results in increased expression of TNF mRNA] (PMID 18499097)
- tert-butylcatechol inhibits the reaction [Lipopolysaccharides results in increased expression of TNF protein] (PMID 18499097)
